(5-formylfuran-2-yl)methyl 4-hydroxy-2-methylenebutanoate
Mus musculus, Comparative Toxicogenomics Database, MeSH C575152

Interactions in context:
- (5-formylfuran-2-yl)methyl 4-hydroxy-2-methylenebutanoate inhibits the reaction [lipopolysaccharide, E coli O55-B5 results in increased phosphorylation of MAPK1 protein] (PMID 24021941)
- (5-formylfuran-2-yl)methyl 4-hydroxy-2-methylenebutanoate inhibits the reaction [lipopolysaccharide, E coli O55-B5 results in increased phosphorylation of MAPK3 protein] (PMID 24021941)
- (5-formylfuran-2-yl)methyl 4-hydroxy-2-methylenebutanoate inhibits the reaction [lipopolysaccharide, E coli O55-B5 results in increased expression of NOS2 mRNA] (PMID 24021941)
- (5-formylfuran-2-yl)methyl 4-hydroxy-2-methylenebutanoate inhibits the reaction [lipopolysaccharide, E coli O55-B5 results in increased expression of NOS2 protein] (PMID 24021941)
- (5-formylfuran-2-yl)methyl 4-hydroxy-2-methylenebutanoate inhibits the reaction [glutathionyl 4-hydroxy-2-nonenal conjugate results in increased phosphorylation of PRKCA protein] (PMID 24021941)
- (5-formylfuran-2-yl)methyl 4-hydroxy-2-methylenebutanoate inhibits the reaction [lipopolysaccharide, E coli O55-B5 results in increased phosphorylation of PRKCA protein] (PMID 24021941)
- (5-formylfuran-2-yl)methyl 4-hydroxy-2-methylenebutanoate inhibits the reaction [glutathionyl 4-hydroxy-2-nonenal conjugate results in increased phosphorylation of PRKCQ protein] (PMID 24021941)
- (5-formylfuran-2-yl)methyl 4-hydroxy-2-methylenebutanoate inhibits the reaction [lipopolysaccharide, E coli O55-B5 results in increased phosphorylation of PRKCQ protein] (PMID 24021941)
- (5-formylfuran-2-yl)methyl 4-hydroxy-2-methylenebutanoate inhibits the reaction [lipopolysaccharide, E coli O55-B5 results in increased expression of PTGS2 mRNA] (PMID 24021941)
- (5-formylfuran-2-yl)methyl 4-hydroxy-2-methylenebutanoate inhibits the reaction [lipopolysaccharide, E coli O55-B5 results in increased expression of PTGS2 protein] (PMID 24021941)
- (5-formylfuran-2-yl)methyl 4-hydroxy-2-methylenebutanoate inhibits the reaction [lipopolysaccharide, E coli O55-B5 affects the localization of RELA protein] (PMID 24021941)
- (5-formylfuran-2-yl)methyl 4-hydroxy-2-methylenebutanoate inhibits the reaction [lipopolysaccharide, E coli O55-B5 results in increased phosphorylation of RELA protein] (PMID 24021941)
- (5-formylfuran-2-yl)methyl 4-hydroxy-2-methylenebutanoate inhibits the reaction [lipopolysaccharide, E coli O55-B5 results in increased expression of TNF protein] (PMID 24021941)
